# hsa-miR-1206

Organism: Homo sapiens
Source: miRTarBase
Content: experimentally tested microRNA to target interactions; genes are those of the organism named

Repressed targets with strong evidence (1):
- BMPR2 (bone morphogenetic protein receptor type 2): Luciferase reporter assay, Western blotting, qRT-PCR, Immunoprecipitaion (IP), RNA pull down assay (site GCUUCAGGCCUCUCAAUGAACAC); PMID 35570745

Weak evidence from HITS-CLIP, PMID 19536157 (8):
- TAF2 (TATA-box binding protein associated factor 2)
- TMED7 (transmembrane p24 trafficking protein 7)
- C5orf22 (chromosome 5 open reading frame 22)
- PSME3 (proteasome activator subunit 3)
- NINJ1 (ninjurin 1)
- ZNF470 (zinc finger protein 470)
- METTL8 (methyltransferase 8, tRNA N3-cytidine)
- ZNF799 (zinc finger protein 799)

Weak evidence from HITS-CLIP, PMID 23313552 (3):
SMNDC1, EEIG2, CCDC71L

Weak evidence from HITS-CLIP, PMID 23706177 (3):
RS1, DCAF17, TAOK1

Weak evidence from HITS-CLIP, PMID 23824327 (27):
ACSL6, APCDD1, CRCP, DCAF10, DSG3, EXOC6, F2, GRK3, INO80, KCNH6, KIAA0408, LINC02902, MCM4, MPEG1, MTCL3, NAGK, NANOS1, PURB, RNF14, RPAP2, RRP36, SORCS2, SRD5A1, TRAPPC4, UGDH,
VSTM4, ZSCAN2

Weak evidence from HITS-CLIP, PMID 24906430 (2):
FAM241A, NR2E1

Weak evidence from HITS-CLIP, PMID 27418678 (2):
HAUS3 TMEM233

Weak evidence from PAR-CLIP, PMID 20371350 (8):
SAMD14 ASB1 MAP3K21 SHISA9 PLEKHA1 MYBPC1 TXNRD1 TRIM21

Weak evidence from PAR-CLIP, PMID 21572407 (7):
ARL13B FOXG1 GNAT1 HCFC2 SLC7A2 UBE3A ZNF766

Weak evidence from PAR-CLIP, PMID 22012620 (14):
ANGPTL3, C4orf36, CCDC43, DNAJB4, FGF2, IFTAP, KLRD1, PTAR1, RBM28, SNRPD3, SPC25, SULT1B1, TOGARAM2, TP53INP1

Weak evidence from PAR-CLIP, PMID 22100165 (2):
- PRKAA2 (protein kinase AMP-activated catalytic subunit alpha 2)
- TBX18 (T-box transcription factor 18)

Weak evidence from PAR-CLIP, PMID 23446348 (9):
PDCD10, RAB11FIP4, EIF1AX, TMEM229B, CFAP418, GPR137C, TMEM106B, PPIL1, RPL5

Weak evidence from PAR-CLIP, PMID 23592263 (5):
- BZW1 (basic leucine zipper and W2 domains 1)
- ATXN1 (ataxin 1)
- POLR3E (RNA polymerase III subunit E)
- TBXA2R (thromboxane A2 receptor)
- HIVEP1 (HIVEP zinc finger 1)

Weak evidence from PAR-CLIP, PMID 24398324 (5):
DCTN5, FGF5, NHLRC3, PARP15, XKR9

Weak evidence from PAR-CLIP, PMID 26701625 (1):
- E2F3 (E2F transcription factor 3)

Weak evidence from PAR-CLIP, PMID 27292025 (5):
CAPZA1, CDC14B, FOXL2NB, NSD2, TTC9C
